A drug group

## Class
* Anti-inflammatory
* DG01985  Disease modifying anti-rheumatic drug (DMARD)
* DG02020  JAK inhibitor

The drug group described above: Brepocitinib
KEGG drug group DG03044

## Members
* D11537  Brepocitinib (USAN)
* D11538  Brepocitinib tosylate (USAN)
